Gut microbiota and rheumatoid arthritis: From pathogenesis to novel therapeutic opportunities
Gut microbiota and rheumatoid arthritis: From pathogenesis to novel therapeutic opportunities. Ting Zhao, et al. Front Immunol. 2022;13:1007165. PMC9499173, F1

Gut microbiota in the pathogenesis of rheumatoid arthritis (RA) and effects of RA therapeutic drugs on the gut microbiota. (A) Changes in the composition of gut microbiota at different stages of RA. Levels of Prevotella copri and Lactobacillus are increased, while those of Bacteroidetes, Bifidobacteria and Eubacterium rectale are decreased, at an early stage; Abundance of Lactobacillus salivarius, Collinsella, and Akkermansia is increased, while that of Haemophilus spp. is decreased, in the active RA phase. (B) RA treatment drugs can improve gut microbiota imbalance and relieve disease symptoms, mainly including methotrexate, sulfasalazine, hydroxychloroquine, etanercept, and traditional Chinese medicine. (C) Gut microbiota can lead to damage of the epithelium and to the opening of the paracellular pathway and can cross the epithelium and get in contact with the immune cells beneath the epithelial layer, which leads to inflammation. Furthermore, bacterial antigens promote activation of autoreactive immune cells (B cell and T cell) in the lymphoid tissues, resulting in an imbalance between regulatory T cells (Tregs) and T helper 17 (Th17) cells, leading to expansion of inflammatory response. Activated B cells produce autoantibodies (anti-citrullinated protein antibody and rheumatoid factor). (D) Gut microbiota imbalance can trigger the migration of autoreactive cells to the joints, causing cartilage and bone damage. ① Bacterial antigens trigger promotes inflammation in synovial membrane, attracting leukocytes into the tissue. ② Autoreactive cells activate macrophages, resulting in inflammatory cytokine production. ③ Cytokines induce fibroblasts to produce MMPs (matrix metalloproteinases) and RANKL (receptor activator of nuclear factor κB ligand), which mediate destruction of bone and cartilage tissue, leading to the development of RA.
